Organism: Klebsiella variicola (strain 342) (Klebsiella pneumoniae)

Sub-pathway: pyridoxine 5'-phosphate from D-erythrose 4-phosphate
Step 1 of 5: D-erythrose-4-phosphate dehydrogenase, gene epd (KPK_0743), UniProt B5XUB7, EC 1.2.1.72
  D-erythrose 4-phosphate + NAD(+) + H2O = 4-phospho-D-erythronate + NADH + 2 H(+) [RHEA:12056]
  Location: Cytoplasm
  Function: Catalyzes the NAD-dependent conversion of D-erythrose 4-phosphate to 4-phosphoerythronate.
  Evidence for the pathway: by sequence model
Step 2 of 5: Erythronate-4-phosphate dehydrogenase, gene pdxB (KPK_1434), UniProt B5XNR7, EC 1.1.1.290
  4-phospho-D-erythronate + NAD(+) = (R)-3-hydroxy-2-oxo-4-phosphooxybutanoate + NADH + H(+) [RHEA:18829]
  Location: Cytoplasm
  Evidence for the pathway: by sequence model
Step 3 of 5: Phosphoserine aminotransferase, gene serC (KPK_3624), UniProt B5XY88, EC 2.6.1.52
  O-phospho-L-serine + 2-oxoglutarate = 3-phosphooxypyruvate + L-glutamate [RHEA:14329]
  4-(phosphooxy)-L-threonine + 2-oxoglutarate = (R)-3-hydroxy-2-oxo-4-phosphooxybutanoate + L-glutamate [RHEA:16573]
  Cofactors: pyridoxal 5'-phosphate
  Location: Cytoplasm
  Evidence for the pathway: by sequence model

Pathway: pyridoxine 5'-phosphate biosynthesis (cofactor biosynthesis) in Klebsiella variicola (strain 342) (Klebsiella pneumoniae).
